Menaquinone biosynthesis in Beutenbergia cavernae (strain ATCC BAA-8 / DSM 12333 / CCUG 43141 / JCM 11478 / NBRC 16432 / NCIMB 13614 / HKI 0122)

Class: Quinol/quinone metabolism

Sub-pathway: menaquinol from 1,4-dihydroxy-2-naphthoate
Step 2 of 2: Demethylmenaquinone methyltransferase, gene menG (Bcav_3232), UniProt C5C0T0, EC 2.1.1.163
  a 2-demethylmenaquinol + S-adenosyl-L-methionine = a menaquinol + S-adenosyl-L-homocysteine + H(+) [RHEA:42640]
  Function: Methyltransferase required for the conversion of demethylmenaquinol (DMKH2) to menaquinol (MKH2).
  Evidence for the pathway: by sequence model
